SFTPA1
Organism: Homo sapiens
Protein name: Pulmonary surfactant-associated protein A1

Receptors in cell-cell communication lists:
- TLR2 (Toll-like receptor 2): listed by CellTalkDB, Cellinker (via LIANA), ConnectomeDB2025, ICELLNET v2, LIANA consensus, LRdb, NicheNet v2, OmniPath ligrecextra, Ramilowski 2015, connectomeDB2020, iTALK; Innate immune: TLR; secreted ligand; literature supported; PMID 11724772
- CKAP4 (Cytoskeleton-associated protein 4): listed by ConnectomeDB2025; inferred from the human pair; PMID 16556726
- LRP1 (Prolow-density lipoprotein receptor-related protein 1): listed by ConnectomeDB2025; inferred from the human pair; PMID 14531999
- LY96 (Lymphocyte antigen 96): listed by ConnectomeDB2025; PMID 16754682
- SIRPA (Tyrosine-protein phosphatase non-receptor type substrate 1): listed by ConnectomeDB2025; inferred from the human pair; PMID 14531999
- TLR4 (Toll-like receptor 4): listed by ConnectomeDB2025; PMID 16754682